Protoheme IX farnesyltransferase (gene CTAB, UniProt Q6G0D0, HMDBP13649); also called Heme B farnesyltransferase, Heme O synthase

Organism: Bartonella quintana str. Toulouse
EC: 2.5.1.141
Specific function: Converts heme B (protoheme IX) to heme O by substitution of the vinyl group on carbon 2 of heme B porphyrin ring with a hydroxyethyl farnesyl side group.
Domains: UbiA (PF01040)

Associated metabolites
Hydroxyethyl

Pathways
Biosynthesis of cofactors (map01240); Biosynthesis of secondary metabolites (map01110); heme O biosynthesis; Oxidative phosphorylation (map00190); Porphyrin and chlorophyll metabolism (map00860)

Gene Ontology
Biological process: heme O biosynthetic process
Cellular component: integral to membrane; plasma membrane
Molecular function: protoheme IX farnesyltransferase activity

References
PMID 15210978